Type: protein
Organism: Homo sapiens

Curated causal relations that act on it:
1. Ub:E2 (complex: E2 conjugating enzyme, Ubiquitin) up-regulates the activity of [this protein] by ubiquitination.
  Evidence (PMID 34199813; Homo sapiens): The ubiquitination process is mediated sequentially by three classes of enzymes consisting of a Ub-activating enzyme E1, a Ub-conjugating enzyme E2, and a Ub ligase E3. Ub is first activated by E1 in an adenosine 5′-triphosphate (ATP)-dependent manner t

Regulated entity: MARCHF10
Identifier: Q8NA82
Protein name: Probable E3 ubiquitin-protein ligase MARCHF10